Pathway: glycerol degradation via glycerol kinase pathway
Organism: Francisella tularensis subsp. holarctica (strain FTNF002-00 / FTA)

Class: Polyol metabolism

Sub-pathway: sn-glycerol 3-phosphate from glycerol
Step 1 of 1: Glycerol kinase, gene glpK (FTA_1739), UniProt A7NE12, EC 2.7.1.30
  glycerol + ATP = sn-glycerol 3-phosphate + ADP + H(+) [RHEA:21644]
  Regulation: Inhibited by fructose 1,6-bisphosphate (FBP).
  Evidence for the pathway: by sequence model
